Curated chemical-gene interactions, Comparative Toxicogenomics Database
Organism: Felis catus

Interactions in context:
- the compound binds to and results in increased activity of DRD1 protein (PMID 12887611)

Compound: 2,3,4,5-Tetrahydro-7,8-dihydroxy-1-phenyl-1H-3-benzazepine (MeSH D015647)
